Methomyl
Camelus dromedarius, Comparative Toxicogenomics Database, MeSH D008724

Methomyl results in decreased activity of protein:
- ACHE (PMID 9442915)
